Organism: Escherichia coli K-12
EC: 2.3.1.-

## Function
Involved in transferase activity, transferring acyl groups. Transfers myristate or laurate, activated on ACP, to the lipid IVA moiety of (KDO)2-(lauroyl)-lipid IVA. Decanoyl, palmitoyl, palmitoleoyl, and (R)-3-hydroxymyristoyl-ACP are poor acyl donors. Functions optimally after laurate incorporation by htrB has taken place. Acylates (KDO)2-(lauroyl)-lipid IVA about 100 times faster than (KDO)2-lipid IVA. Displays a preference for myristoyl-ACP over lauroyl-ACP.

## Reactions catalysed
(KDO)2-(lauroyl)-lipid IVA +  myristoyl-[acp] => a holo-[acyl-carrier protein] + (KDO)2-lipid A

Enzyme or complex: myristoyl-acyl carrier protein (ACP)-dependent acyltransferase 	 (Lipid A biosynthesis (KDO)2-(lauroyl)-lipid IVA acyltransferase, msbB, UniProt P24205)